Possible Homo sapiens genes, matched automatically to the figure's text: TGFBR1, TGFBR3, SMAD2, SLPI

Caption: Schematic of myelin-mediated activation of the TGFβ signaling pathway and downregulation of Smad2 by SLPI. A, Myelin-associated inhibitors activate the TGFβ receptor complex through as yet undefined means. The activated receptor complex phosphorylates Smad2, which is essential for inhibition of neurite outgrowth by myelin. B, SLPI, either exogenously applied or produced in response to elevation of cAMP, localizes to the nucleus of the neuron and binds to the Smad2 promoter, inhibiting transcription and reducing the amount of Smad2 protein within the neuron. Thus, less Smad2 is available for phosphorylation, which allows the neuron to extend neurites in the presence of myelin.
Paper: Secretory Leukocyte Protease Inhibitor Reverses Inhibition by CNS Myelin, Promotes Regeneration in the Optic Nerve, and Suppresses Expression of the Transforming Growth Factor-β Signaling Protein Smad2. Sari S. Hannila, et al. J Neurosci. 2013 Mar 20;33(12):5138-5151. PMC3684282, F10
Pathway figure: Schematic of myelin-mediated activation of the TGFB signaling pathway and downregulation of Smad2 by SLPI
